MNXR198234: R06546

Reaction: UDP (MNXM1102128) + Cyanin (MNXM1371152) + H(+) (MNXM1) = UDP-alpha-D-glucose (MNXM1364019) + Cyanidin 3-O-glucoside (MNXM1371016)
Mass and charge balanced.
EC numbers: 2.4.1.-; 2.4.1.298 (anthocyanidin 3-O-glucoside 5-O-glucosyltransferase)

The same reaction in each source database:
- ModelSEED rxn07113 (R06546; UDP-alpha-D-glucose:cyanidin-3-O-beta-D-glucoside 5-O-glucosyltransferase): UDP-glucose + Cyanidin 3-O-glucoside = UDP + Cyanin
- ModelSEED rxn24660 (RXN-8169.c): Cyanidin 3-O-glucoside + UDP-GLUCOSE = UDP + cyanidin-3,5-diglucoside
- ModelSEED rxn24661 (RXN-8169.c.metaexp.CPD-12575): UDP-glucose + Cyanidin 3-O-glucoside = UDP + cyanidin-3,5-diglucoside
